MIR107: innate immunity interactions
Curated in InnateDB. Organism: Homo sapiens.

MIR107 interacts with Cdk6 (transcriptional regulation; MIR107 rna, Cdk6 rna). enzymatic study, macrophage, bone marrow, PMID 21628465